# NR3C1-TGFB1I1 complex

Organism: Homo sapiens
Source: CORUM
Cell line: in vitro
Purification: two hybrid; luminiscence technology
Reference: PMID 15211577

Subunits (2):
- NR3C1 (nuclear receptor subfamily 3 group C member 1): Glucocorticoid receptor
- TGFB1I1 (transforming growth factor beta 1 induced transcript 1): Transforming growth factor beta-1-induced transcript 1 protein

Synonyms: GR-ARA55 complex
Functions: nuclear matrix; positive regulation of DNA-templated transcription; cellular response to glucocorticoid stimulus
Drugs: Using luciferase reporter gene experiments in COS-1 cells, it was shown that dexamethasone increases the activity of the NR3C1-TGFB1I1 complex (PMID: 15211577).
